Organism: Mus musculus
Source: CORUM
Purification: coimmunoprecipitation
Reference: PMID 14504269

Subunits (2):
- Abcg1 (ATP binding cassette subfamily G member 1): ATP-binding cassette sub-family G member 1 
- Abcg5 (ATP binding cassette subfamily G member 5): ATP-binding cassette sub-family G member 5

Complex: Abcg5-Abcg1 complex
Any complex formed between G5 and G1, G2, or G4 was retained in the ER.
Functions: endoplasmic reticulum
